Reaction: hydrogencarbonate (MNXM1094693) [side 1] + prostaglandin D2 (MNXM1105793) [side 2] = hydrogencarbonate (MNXM1094693) [side 2] + prostaglandin D2 (MNXM1105793) [side 1]
Mass and charge balanced. Transport between compartments.
Compounds:
- hydrogencarbonate (MNXM1094693; chebi:17544), CHO3, charge -1, SMILES [H]OC(=O)[O-]
- prostaglandin D2 (MNXM1105793; chebi:57406), C20H31O5, charge -1, SMILES CCCCC[C@H](O)/C=C/[C@H]1C(=O)C[C@H](O)[C@@H]1C/C=C\CCCC(=O)[O-]

The same reaction in each source database:
- BiGG: Bicarbonate [extracellular] + Prostaglandin D2 [cytosol] = Bicarbonate [cytosol] + Prostaglandin D2 [extracellular]

Names: Prostaglandin transport via bicarbonate countertransport

Source identifiers: BiGG PROSTGD2t
MetaNetX MNXR103198
